Ceramide Kinase (CERK) Emerges as a Common Therapeutic Target for Triple Positive and Triple Negative Breast Cancer Cells
Ceramide Kinase (CERK) Emerges as a Common Therapeutic Target for Triple Positive and Triple Negative Breast Cancer Cells. Kajal Rajput, et al. Cancers (Basel). 2022 Sep;14(18):4496. PMC9497187, F9

A sphingolipid pathway map depicting the log2 transformed fold changes in transcript, protein, and metabolite (sphingolipid) levels in MDA–MB–231 cells in comparison to BT–474 cells. For each gene, the corresponding transcript and protein fold changes are denoted as color-coded boxes below the gene name (transcript at the left and protein at the right of the box). In case of lipids, circles are used to describe the fold changes for a particular chain length. The color keys given in the legend box describe the color scale of different bins of log2 (fold change) that represents the degree of upregulation or downregulation in gene/protein/metabolites between cell lines The dashed boxes (A–E) indicate the de novo pathway (A) and various salvage pathways (B–E).

Automatic matches of the figure's words to Homo sapiens gene names (unchecked): CERS1, CERS3, DEGS1, CERS2, CERS6, DEGS2, SMPD2, SMPD4, SPHK1, ACER1, ACER3, ASAH2, CERK, GBA1, GLB1
